microRNA: hsa-miR-559
Species: Homo sapiens
Database: miRTarBase
Content: experimentally tested microRNA to target interactions; genes are those of the organism named

Repressed targets with strong evidence (3):
- ERBB2 (erb-b2 receptor tyrosine kinase 2): Luciferase reporter assay, Reporter assay;Other (site UUUUCUGUUUAGUUUUUACUUUU, UUUUCUGUUUAGUUUU); PMID 19486885
- FXN (frataxin): Luciferase reporter assay; PMID 23382970
- MTA1 (metastasis associated 1): Luciferase reporter assay, Western blot (site UCGUUUUUAGCUUUGUGUUUACUUUU); PMID 19584269

Tested and not found to be a functional target (2):
- MTA2 (metastasis associated 1 family member 2): Western blot; PMID 19584269
- VCL (vinculin): Western blot; PMID 19584269

Weak evidence from HITS-CLIP, PMID 19536157 (4):
RYBP, SDAD1, SETD7, ZBTB37

Weak evidence from HITS-CLIP, PMID 23313552 (5):
- ITGB8 (integrin subunit beta 8)
- MKI67 (marker of proliferation Ki-67)
- PCGF5 (polycomb group ring finger 5)
- SLC43A3 (solute carrier family 43 member 3)
- AQP3 (aquaporin 3 (Gill blood group))

Weak evidence from HITS-CLIP, PMID 23706177 (1):
MTHFD1

Weak evidence from HITS-CLIP, PMID 23824327 (7):
- CLDN16 (claudin 16)
- CTCFL (CCCTC-binding factor like)
- EBNA1BP2 (EBNA1 binding protein 2)
- KDM5A (lysine demethylase 5A)
- LYRM2 (LYR motif containing 2)
- PLEKHG7 (pleckstrin homology and RhoGEF domain containing G7)
- PRKG2 (protein kinase cGMP-dependent 2)

Weak evidence from HITS-CLIP, PMID 24906430 (1):
- SMIM15 (small integral membrane protein 15)

Weak evidence from HITS-CLIP, PMID 27418678 (3):
- AKAP11 (A-kinase anchoring protein 11)
- MYO18A (myosin XVIIIA)
- ZNF395 (zinc finger protein 395)

Weak evidence from PAR-CLIP, PMID 20371350 (31):
- MAP2K1 (mitogen-activated protein kinase kinase 1)
- ZNF724 (zinc finger protein 724)
- PLAGL2 (PLAG1 like zinc finger 2)
- CCDC80 (coiled-coil domain containing 80)
- FOXK1 (forkhead box K1)
- NHS (NHS actin remodeling regulator)
- TNIP2 (TNFAIP3 interacting protein 2)
- LEPROT (leptin receptor overlapping transcript)
- THRAP3 (thyroid hormone receptor associated protein 3)
- PRRC1 (proline rich coiled-coil 1)
- CLDN12 (claudin 12)
- RCC2 (regulator of chromosome condensation 2)
- ZWINT (ZW10 interacting kinetochore protein)
- MPZL1 (myelin protein zero like 1)
- GRPEL2 (GrpE like 2, mitochondrial)
- KIF3A (kinesin family member 3A)
- MSANTD4 (Myb/SANT DNA binding domain containing 4 with coiled-coils)
- YAP1 (Yes1 associated transcriptional regulator)
- BMI1 (BMI1 proto-oncogene, polycomb ring finger)
- KHSRP (KH-type splicing regulatory protein)
- BACH1 (BTB domain and CNC homolog 1)
- TBC1D13 (TBC1 domain family member 13)
- VDAC2 (voltage dependent anion channel 2)
- COMMD3-BMI1 (COMMD3-BMI1 readthrough)
- ZBTB43 (zinc finger and BTB domain containing 43)
- RAB8B (RAB8B, member RAS oncogene family)
- BBS10 (Bardet-Biedl syndrome 10)
- CBX3 (chromobox 3)
- KIAA1586 (KIAA1586)
- HSP90AA1 (heat shock protein 90 alpha family class A member 1)
- SLC67A2 (solute carrier family 67 member 2)

Weak evidence from PAR-CLIP, PMID 21572407 (51):
HPRT1, ABHD5, FOXN2, PARP15, WBP4, UBE2H, HMGN2, ESYT1, UBE2D2, RPL7L1, FAM135A, MAP2K4, XIAP, G3BP1, GPC4, KPNA1, SIK1, SLC35D4, SH3BGRL, ANGPTL3, KLHL28, SIX4, MKLN1, SPCS3, SLC5A3,
SYNCRIP, FAM53C, ACSM2B, PEX7, GPR27, CHEK2, PTP4A1, ATP5MC3, SPC25, RGPD4, CRNKL1, KATNAL1, KLRC3, GIMAP4, PCMTD1, H2BC5, DR1, HOXA13, KLF7, METTL8, XKR9, LIPA, PRELID1, ENPP5, PDE12,
PTBP1

Weak evidence from PAR-CLIP, PMID 22012620 (16):
SHISA9, EFNA5, GDE1, ARL13B, CSE1L, HMBOX1, SLC9A4, FRY, CCNB1, ETNK1, IKZF5, TMEM41B, RAB32, RBM4B, PAFAH1B2, PANX1

Weak evidence from PAR-CLIP, PMID 22100165 (17):
- GTF2H5 (general transcription factor IIH subunit 5)
- ZNF562 (zinc finger protein 562)
- SAMD8 (sterile alpha motif domain containing 8)
- PLET1 (placenta expressed transcript 1)
- ZDHHC21 (zDHHC palmitoyltransferase 21)
- FEM1C (fem-1 homolog C)
- NEK7 (NIMA related kinase 7)
- NECTIN3 (nectin cell adhesion molecule 3)
- VLDLR (very low density lipoprotein receptor)
- TM6SF1 (transmembrane 6 superfamily member 1)
- PTCHD1 (patched domain containing 1)
- SEM1 (SEM1 26S proteasome subunit)
- PRPS1L1 (phosphoribosyl pyrophosphate synthetase 1 like 1)
- MCC (MCC regulator of Wnt signaling pathway)
- ZNRF2 (zinc and ring finger 2)
- MRPS5 (mitochondrial ribosomal protein S5)
- ZNF207 (zinc finger protein 207)

Weak evidence from PAR-CLIP, PMID 22291592 (1):
ZBTB20

Weak evidence from PAR-CLIP, PMID 23446348 (16):
- TRA2B (transformer 2 beta homolog)
- POLR1B (RNA polymerase I subunit B)
- TM9SF3 (transmembrane 9 superfamily member 3)
- RSBN1 (round spermatid basic protein 1)
- MTHFD2 (methylenetetrahydrofolate dehydrogenase (NADP+ dependent) 2, methenyltetrahydrofolate cyclohydrolase)
- ZNF154 (zinc finger protein 154)
- BRIX1 (biogenesis of ribosomes BRX1)
- ACTN4 (actinin alpha 4)
- LRRC55 (leucine rich repeat containing 55)
- CYP20A1 (cytochrome P450 family 20 subfamily A member 1)
- ANP32B (acidic nuclear phosphoprotein 32 family member B)
- YOD1 (YOD1 deubiquitinase)
- GRM5 (glutamate metabotropic receptor 5)
- DDIT4 (DNA damage inducible transcript 4)
- ZNF711 (ZFX family zinc finger ZNF711)
- NPM3 (nucleophosmin/nucleoplasmin 3)

Weak evidence from PAR-CLIP, PMID 23592263 (20):
AGO2, ALG9, ANKEF1, CEP120, DDB1, ERH, FAM3C, GTPBP2, IL6ST, IPMK, KIF2C, KLHL11, MDFIC, MTMR6, PEG10, PHB2, SMAD5, XRCC6, YWHAE, ZBTB38

Weak evidence from PAR-CLIP, PMID 24398324 (14):
CAPZA1, CDC50B, CDK4, CELSR3, CLIP1, INHBA, PTBP2, SMG1, SPPL2A, SPRYD4, SVOP, TRIM37, UBE2D1, USP53

Weak evidence from PAR-CLIP, PMID 26701625 (6):
- PTPN1 (protein tyrosine phosphatase non-receptor type 1)
- PKD1 (polycystin 1, transient receptor potential channel interacting)
- NACC2 (NACC family member 2)
- UHMK1 (U2AF homology motif kinase 1)
- SDE2 (spliceosome associated SDE2)
- PPP1R18 (protein phosphatase 1 regulatory subunit 18)

Weak evidence from PAR-CLIP, PMID 27292025 (6):
CD47 CDKL2 RBMS2 RDH11 TPRA1 ZMPSTE24
